Pathway figure: Transductional pathways associated with 5-HT1A receptor (5-HT1AR) activation in neuronal and neuronal cell lines
Paper: What Do We Really Know About 5-HT1A Receptor Signaling in Neuronal Cells?. Paulina S. Rojas, et al. Front Cell Neurosci. 2016;10:272. PMC5121227, Figure 1

Caption: Transductional pathways associated with 5-HT1A receptor (5-HT1AR) activation in neuronal and neuronal cell lines. In neurons, receptor activation releases βγ and promotes an increase in AC II activity, with concomitant increase in AMPc levels and PKA activation. The βγ complex also participates in the activation of the phosphoinositide-3-kinase (PI3K)-Akt pathway, which triggers an increase in phospho-ERK levels. Moreover, the PI3K-Akt-GSK-3β pathway increases mitochondrial transport in axons. Additionally, stimulation of the receptor increases Ca2+ levels, which also contributes to the activation of PKCα and ERK, reducing caspase-3 levels. Release of the βγ complex also activates a K+ rectifier channel (GIRK), allowing cell hyperpolarization. According to that described in cell lines, the association between receptor activity and the reduction in AC I activity is only valid in the case of the autoreceptor, such as in neurons of the raphe nucleus.
